tilS to ftsH operon
Bacillus subtilis 168, SubtiWiki

Genes in order:
1. tilS (BSU_00670): tRNAIle-lysidine synthetase
2. hprT (BSU_00680): hypoxanthine phosphoribosyltransferase
3. ftsH (BSU_00690): ATP-dependent metalloprotease

Activated by: hprT, tilS
Sigma factor: sigA, sigF, sigM
